ESCRT-I complex, Vps37B variant
Organism: Drosophila melanogaster
Complex Portal accession: CPX-2457

The ESCRT machinery, consisting of ESCRT-0 (CPX-2452), -I (this complex), -II (CPX-2458), -III (CPX-2459) and -IV (VPS4-VTA1 complex, CPX-2462) has been implicated in membrane scission steps, transforming a single, continuous bilayer into two distinct bilayers, either from within the neck of a vesicle budding away from the cytoplasm or from within a membrane tubule, while segregating cargo throughout the process. ESCRT-0 binds to and clusters ubiquitinated cargo for delivery into multivesicular bodies, and recruits clathrin, ubiquitin ligases, and deubiquitinating enzymes. ESCRT-0 recruits ESCRT-I which engages ESCRT-II to nucleate ESCRT-III polymerization. VPS4-VTA1 complex, also known as ESCRT-IV, disassembles ESCRT-III to recycle its subunits. The ESCRT-III complex facilitates changes in membrane architecture by oligomerizing to form spiral, filament-like tubules, accumulation of which is associated with membrane constriction and fission. Disassembly of ESCRT-III by VPS4-VTA1 may be a required step for fission.

Gene Ontology: ESCRT I complex (GO:0000813); endosome membrane (GO:0010008); multivesicular body assembly (GO:0036258); protein transport to vacuole involved in ubiquitin-dependent protein catabolic process via the multivesicular body sorting pathway (GO:0043328)

Components:
- Vps28 (Vacuolar protein sorting-associated protein 28 homolog, UniProt Q9V359)
- Vps37B (UniProt Q9VN88)
- TSG101 (UniProt Q9VVA7)
- Mvb12 (UniProt Q9VWY7)

Evidence: biological system reconstruction evidence based on inference from background scientific knowledge used in manual assertion (ECO:0005547)
References: PMID 19571114, PMID 35563080, PMID 25486452, PMID 20059450